RARA, retinoic acid receptor, alpha (Homo sapiens)

Lipid-related gene in the LIPID MAPS Proteome Database (LMP000216). Gene ID 5914. UniProt Q6I9R7, P10276.

Synonyms: NR1B1; RAR
Map Location: 17q21
Summary: This gene represents a nuclear retinoic acid receptor. The encoded protein, retinoic acid receptor alpha, regulates transcription in a ligand-dependent manner. This gene has been implicated in regulation of development, differentiation, apoptosis, granulopoeisis, and transcription of clock genes. Translocations between this locus and several other loci have been associated with acute promyelocytic leukemia. Alternatively spliced transcript variants have been found for this locus.[provided by RefSeq, Sep 2010]
Disease: Note=Chromosomal aberrations involving RARA are commonly found in acute promyelocytic leukemia. Translocation t(11;17)(q32;q21) with ZBTB16/PLZF; translocation t(15;17)(q21;q21) with PML; translocation t(5;17)(q32;q11) with NPM. The PML-RARA oncoprotein requires both the PML ring structure and coiled-coil domain for both interaction with UBE2I, nuclear microspeckle location and sumoylation. In addition, the coiled- coil domain functions in blocking RA-mediated transactivation and cell differentiation.
Function: Receptor for retinoic acid. Retinoic acid receptors bind as heterodimers to their target response elements in response to their ligands, all-trans or 9-cis retinoic acid, and regulate gene expression in various biological processes. The RXR/RAR heterodimers bind to the retinoic acid response elements (RARE) composed of tandem 5'-AGGTCA-3' sites known as DR1-DR5. In the absence of ligand, the RXR-RAR heterodimers associate with a multiprotein complex containing transcription corepressors that induce histone acetylation, chromatin condensation and transcriptional suppression. On ligand binding, the corepressors dissociate from the receptors and associate with the coactivators leading to transcriptional activation. RARA plays an essential role in the regulation of retinoic acid-induced germ cell development during spermatogenesis. Has a role in the survival of early spermatocytes at the beginning prophase of meiosis. In Sertoli cells, may promote the survival and development of early meiotic prophase spermatocytes. In concert with RARG, required for skeletal growth, matrix homeostasis and growth plate function (By similarity). Regulates expression of target genes in a ligand- dependent manner by recruiting chromatin complexes containing KMT2E/MLL5. Mediates retinoic acid-induced granulopoiesis. {ECO
Ptm: Phosphorylated on serine and threonine residues. Phosphorylation does not change during cell cycle. Phosphorylation on Ser-77 is crucial for transcriptional activity (By similarity). Phosphorylation by AKT1 is required for the repressor activity but has no effect on DNA binding, protein stability nor subcellular localization. Phosphorylated by PKA in vitro. This phosphorylation on Ser-219 and Ser-369 is critical for ligand binding, nuclear localization and transcriptional activity in response to FSH signaling. {ECO
Ptm: Sumoylated with SUMO2, mainly on Lys-399 which is also required for SENP6 binding. On all-trans retinoic acid (ATRA) binding, a confromational change may occur that allows sumoylation on two additional site, Lys-166 and Lys-171. Probably desumoylated by SENP6. Sumoylation levels determine nuclear localization and regulate ATRA-mediated transcriptional activity.
Ptm: Trimethylation enhances heterodimerization with RXRA and positively modulates the transcriptional activation.
Ptm: Ubiquitinated.
Similarity: Belongs to the nuclear hormone receptor family. NR1 subfamily.
Similarity: Contains 1 nuclear receptor DNA-binding domain.
Subcellular Location: Nucleus. Cytoplasm. Note=Nuclear localization depends on ligand binding, phosphorylation and sumoylation. Transloaction to the nucleus in the absence of ligand is dependent on activation of PKC and the downstream MAPK phosphorylation.
Subunit: Heterodimer; with RXRA. Binds DNA preferentially as a heterodimer. Interacts with CDK7 (By similarity). Interacts with coactivators NCOA3 and NCOA6. Interacts with NCOA7; the interaction requires ligand-binding. Interacts with KMT2E/MLL5. Interacts (via the ligand-binding domain) with PRAME; the interaction is ligand (retinoic acid)-dependent. Interacts with AKT1; the interaction phosphorylates RARA and represses transactivation. Interacts with PRKAR1A; the interaction negatively regulates RARA transcriptional activity. Interacts with NCOR1 and NCOR2. Interacts with PRMT2. Interacts with LRIF1. Interacts with ASXL1 and NCOA1. {ECO
GO function: chromatin DNA binding (IDA); drug binding (IEA); enzyme binding (IPI); mRNA 5'-UTR binding (IEA); phosphatidylinositol 3-kinase regulator activity (IEA); protein domain specific binding (IPI); protein heterodimerization activity (IDA); protein kinase A binding (IDA); protein kinase B binding (IPI); receptor binding (IDA); retinoic acid binding (IDA); retinoic acid receptor activity (IDA); retinoic acid-responsive element binding (IDA); RNA polymerase II regulatory region sequence-specific DNA binding (IEA); sequence-specific DNA binding transcription factor activity (IDA); steroid hormone receptor activity (IEA); transcription coactivator activity (IDA); transcription corepressor activity (IDA); transcription factor binding (IPI); translation repressor activity, nucleic acid binding (IEA); zinc ion binding (IEA)
GO process: apoptotic cell clearance (IMP); cellular response to estrogen stimulus (IDA); cellular response to lipopolysaccharide (IEA); cellular response to retinoic acid (IDA); chondroblast differentiation (IEA); embryonic camera-type eye development (IEA); face development (IEA); female pregnancy (IEA); gene expression (TAS); germ cell development (IEA); glandular epithelial cell development (IEA); growth plate cartilage development (IEA); intracellular estrogen receptor signaling pathway (IDA); limb development (IEA); liver development (IEA); multicellular organism growth (IEA); negative regulation of apoptotic process (IEA); negative regulation of cartilage development (IEA); negative regulation of cell proliferation (IEA); negative regulation of granulocyte differentiation (IDA); negative regulation of interferon-gamma production (IDA); negative regulation of transcription, DNA-templated (IDA); negative regulation of transcription from RNA polymerase II promoter (IEA); negative regulation of translational initiation (IEA); negative regulation of tumor necrosis factor production (IDA); neural tube closure (IEA); outflow tract septum morphogenesis (IEA); positive regulation of binding (IMP); positive regulation of cell cycle (IMP); positive regulation of cell proliferation (IMP); positive regulation of ERK1 and ERK2 cascade (IEA); positive regulation of interleukin-13 production (IDA); positive regulation of interleukin-4 production (IDA); positive regulation of interleukin-5 production (IDA); positive regulation of neuron differentiation (IEA); positive regulation of phosphatidylinositol 3-kinase signaling (IEA); positive regulation of protein kinase B signaling (IEA); positive regulation of T-helper 2 cell differentiation (IDA); positive regulation of transcription, DNA-templated (IDA); positive regulation of transcription from RNA polymerase II promoter (IDA); prostate gland development (IEA); protein phosphorylation (IMP); regulation of myelination (IEA); regulation of synaptic plasticity (IEA); response to cytokine (IEA); response to estradiol (IDA); response to ethanol (IEA); response to retinoic acid (IMP); response to vitamin A (IEA); retinoic acid receptor signaling pathway (IMP); Sertoli cell fate commitment (IEA); signal transduction (IDA); spermatogenesis (IEA); trachea cartilage development (IEA); transcription initiation from RNA polymerase II promoter (TAS); ureteric bud development (IEA); ventricular cardiac muscle cell differentiation (IEA)
GO component: cell surface (IC); cytoplasm (IDA); dendrite (IEA); neuronal cell body (IEA); nuclear chromatin (IDA); nucleoplasm (TAS); nucleus (IDA); perinuclear region of cytoplasm (IEA)
Domains: Nuclear hormone receptor, ligand-binding; Nuclear hormone receptor, ligand-binding, core; Retinoic acid receptor; Steroid hormone receptor; Zinc finger, NHR/GATA-type; Zinc finger, nuclear hormone receptor-type